A compound

Properties
- Formula: C40H56
- Exact mass: 536.4382
- Mol weight: 536.8726

Reactions
- beta-Carotene <=> this compound (R10282, EC 5.2.1.14)
- this compound + Oxygen <=> 9-cis-10'-Apo-beta-carotenal + beta-Ionone (R10557, EC 1.13.11.68)

Pathways
- Carotenoid biosynthesis (map00906)
- Biosynthesis of secondary metabolites (map01110)

Classification
- Lipids > PR  Prenol lipids > PR01 Isoprenoids > PR0107 C40 isoprenoids (tetraterpenes)

The compound described above: 9-cis-beta-Carotene
KEGG compound C20484

Cross-references
- PubChem: 163312221
- ChEBI: 67188
- LIPIDMAPS: LMPR01070624
